Type: protein
Organism: Homo sapiens

Curated causal relations that act on it:
1. Ub:E2 (complex: E2 conjugating enzyme, Ubiquitin) up-regulates the activity of [this protein] by ubiquitination.
  Evidence (PMID 34199813; Homo sapiens): The ubiquitination process is mediated sequentially by three classes of enzymes consisting of a Ub-activating enzyme E1, a Ub-conjugating enzyme E2, and a Ub ligase E3. Ub is first activated by E1 in an adenosine 5′-triphosphate (ATP)-dependent manner t

Regulated entity: CGRRF1
Identifier: Q99675
Protein name: Cell growth regulator with RING finger domain protein 1